BMPR2: innate immunity interactions
Curated in InnateDB. Organism: Homo sapiens.

BMP2 interacts with BMPR2 (physical association). surface plasmon resonance, PMID 18342887; surface plasmon resonance, PMID 17295905; affinity chromatography technology, PMID 7791754
BMP7 interacts with BMPR2 (physical association). solid phase assay, PMID 18342887; surface plasmon resonance, PMID 18342887; coimmunoprecipitation, PMID 7644468; affinity chromatography technology, PMID 7791754; affinity chromatography technology, PMID 7644468
BMPR2 interacts with Trib3 (physical association). two hybrid, PMID 17576816; anti tag coimmunoprecipitation, fibroblast, kidney, PMID 17576816
CD44 interacts with BMPR2 (physical association). coimmunoprecipitation, osteoblast, femur, PMID 20206131
GDF5 interacts with BMPR2 (physical association). surface plasmon resonance, PMID 18342887
SRC interacts with BMPR2 (physical association). two hybrid, PMID 17576816; anti tag coimmunoprecipitation, kidney cell line, PMID 16002577
TRIB3 interacts with BMPR2 (physical association). anti tag coimmunoprecipitation, fibroblast, kidney, PMID 17576816; affinity chromatography technology, PMID 17576816